Enzyme: PDGFRB (platelet derived growth factor receptor beta)
Organism: Homo sapiens
Source: iPTMnet

Substrates (phosphorylation sites) (11):
- PTPN11 (protein tyrosine phosphatase non-receptor type 11): Y542 (HPRD); PMID 8041791
- FYN (FYN proto-oncogene, Src family tyrosine kinase): Y28 (HPRD); PMID 9425276
- MUC1 (mucin 1, cell surface associated): Y1203 (neXtProt); Y1218 (neXtProt); PMID 17545600
- PTK2 (protein tyrosine kinase 2): Y194 (neXtProt); Y5 (neXtProt); Y194 (SIGNOR); Y5 (SIGNOR); PMID 20802513
- PDGFRA (platelet derived growth factor receptor alpha): Y754 (neXtProt); PMID 10417313, 7523122
- SRC (SRC proto-oncogene, non-receptor tyrosine kinase): Y139 (neXtProt); Y419 (SIGNOR); PMID 9010229, 15489898
- GRK5 (G protein-coupled receptor kinase 5): Y109 (neXtProt); Y309 (neXtProt); Y368 (neXtProt); Y90 (neXtProt); PMID 19092051
- PIK3R1 (phosphoinositide-3-kinase regulatory subunit 1): Y508 (neXtProt); PMID 8086421
- PRKCD (protein kinase C delta): Y313 (neXtProt); Y334 (neXtProt); PMID 18387943
- PDGFRB (platelet derived growth factor receptor beta): Y1009 (HPRD); Y1021 (HPRD); Y579 (HPRD); Y581 (HPRD); Y716 (HPRD); Y740 (HPRD); Y751 (HPRD); Y763 (HPRD); Y771 (HPRD); Y775 (HPRD); Y857 (HPRD); Y1009 (neXtProt); Y1021 (neXtProt); Y579 (neXtProt); Y581 (neXtProt); Y740 (neXtProt); Y751 (neXtProt); Y771 (neXtProt); Y857 (neXtProt); Y857 (RLIMS-P); Y1009 (SIGNOR); Y1021 (SIGNOR); Y579 (SIGNOR); Y581 (SIGNOR); Y751 (SIGNOR); Y771 (SIGNOR); Y857 (SIGNOR); Y1009 (UniProt); Y1021 (UniProt); Y562 (UniProt); Y579 (UniProt); Y581 (UniProt); Y716 (UniProt); Y740 (UniProt); Y751 (UniProt); Y763 (UniProt); Y771 (UniProt); Y775 (UniProt); Y778 (UniProt); Y857 (UniProt); PMID 8195171, 12062403, 8617789, 7935391, 10391677, 8940081, 10821867, 7678051, 2550144, 1375321, 15763428, 1396585 and 4 more
- GAB1 (GRB2 associated binding protein 1): Y627 (neXtProt); Y659 (neXtProt); PMID 14973141
